PHOSPHO-TORS850 (cpd29524) in ModelSEED biochemistry

Formed in:
- PHOSPHO-TORASP <=> PHOSPHO-TORS850 (rxn29014)
Consumed in:
- PHOSPHO-TORS850 + TORR-CPLX <=> PHOSPHO-TORR + TORS-CPLX (rxn28772)